28-deoxonimbolide
Homo sapiens, Comparative Toxicogenomics Database, MeSH C062897

28-deoxonimbolide results in increased activity of protein:
- CASP3, CASP8, CASP9 (PMID 21381696)
